ADCY2: pathway-derived functional interactions
Reactome functional interaction network. Organism: Homo sapiens.

ADCY2 acts on and is acted on by [activation, catalysis, same complex, shared input] GNAL.
ADCY2 inhibits (-) and is acted on by [activation, catalysis, inhibition, same complex, shared input] GNAS.
ADCY2 is acted on by [activation, same complex, same reaction, shared input] GNAZ.
ADCY2 is acted on by [activation] EDN1, EDNRA, GNAO1, PRKCE.
ADCY2 is acted on by [catalysis] GNB3, GNG10, GNG12, GNG2, GNG3, GNG4, GNG5, GNG7, GNG8.
ADCY2 is functionally linked, without direction, to [activation, inhibition, same complex, same reaction, shared input] GNAI1, GNAI2, GNAI3.
ADCY2 is functionally linked, without direction, to [same complex, same reaction, shared input] GNAT3.
ADCY2 is functionally linked, without direction, to [same reaction] ADCY1, ADCY3, ADCY4, ADCY5, ADCY6, ADCY7, ADCY8, ADCY9, CALM3.